Bile Acid Biosynthesis in Homo sapiens
Subsystem of RECON1, a genome-scale metabolic model of Homo sapiens. It holds 41 reactions and 16 genes.

- H+ + Nicotinamide adenine dinucleotide phosphate - reduced + 7alpha-Hydroxycholest-4-en-3-one -> Nicotinamide adenine dinucleotide phosphate + 7alpha-Hydroxy-5beta-cholestan-3-one in the cytosol. Aldo-keto reductase family 1, member D1 (delta 4-3-ketosteroid-5-beta-reductase) (EC 1.3.99.6), encoded by AKR1D1.
- H+ + Nicotinamide adenine dinucleotide - reduced + 7alpha-Hydroxy-5beta-cholestan-3-one -> Nicotinamide adenine dinucleotide + 3alpha,7alpha-Dihydroxy-5beta-cholestane in the cytosol. Aldo-keto reductase family 1, member C4 (chlordecone reductase; 3-alpha hydroxysteroid dehydrogenase, type I; dihydrodiol dehydrogenase 4) (EC 1.1.1.50), encoded by AKR1C4.
- H+ + Nicotinamide adenine dinucleotide phosphate - reduced + 7alpha,12alpha-Dihydroxycholest-4-en-3-one -> Nicotinamide adenine dinucleotide phosphate + 7alpha,12alpha-Dihydroxy-5beta-cholestan-3-one in the cytosol. Aldo-keto reductase family 1, member D1 (delta 4-3-ketosteroid-5-beta-reductase) (EC 1.3.99.6), encoded by AKR1D1.
- H+ + Nicotinamide adenine dinucleotide - reduced + 7alpha,12alpha-Dihydroxy-5beta-cholestan-3-one -> Nicotinamide adenine dinucleotide + 3alpha,7alpha,12alpha-Trihydroxy-5beta-cholestane in the cytosol. Aldo-keto reductase family 1, member C4 (chlordecone reductase; 3-alpha hydroxysteroid dehydrogenase, type I; dihydrodiol dehydrogenase 4) (EC 1.1.1.50), encoded by AKR1C4.
- Chsterol c + H+ + Nicotinamide adenine dinucleotide phosphate - reduced + O2 -> H2O + Nicotinamide adenine dinucleotide phosphate + 25-Hydroxycholesterol in the endoplasmic reticulum. Cholesterol 25-hydroxylase, encoded by CH25H.
- H+ + Nicotinamide adenine dinucleotide phosphate - reduced + O2 + 25-Hydroxycholesterol -> H2O + Nicotinamide adenine dinucleotide phosphate + 7-alpha,25-Dihydroxycholesterol in the endoplasmic reticulum. Oxysterol 7alpha-hydroxylase (EC 1.14.13.100), encoded by CYP7B1.
- H+ + Nicotinamide adenine dinucleotide phosphate - reduced + O2 + 3alpha,7alpha,12alpha-Trihydroxy-5beta-cholestane -> H2O + Nicotinamide adenine dinucleotide phosphate + 3alpha,7alpha,12alpha,26-Tetrahydroxy-5beta-cholestane in the mitochondria. 5-beta-cholestane-3-alpha,7-alpha,12-alpha-triol 27-hydroxylase (EC 1.14.13.15), encoded by CYP27A1.
- Nicotinamide adenine dinucleotide phosphate + 3alpha,7alpha,12alpha,26-Tetrahydroxy-5beta-cholestane -> H+ + Nicotinamide adenine dinucleotide phosphate - reduced + 3alpha,7alpha,12alpha-Trihydroxy-5beta-cholestan-26-al in the mitochondria. 5-beta-cholestane-3-alpha,7-alpha,12-alpha-triol 27-hydroxylase, encoded by CYP27A1.
- Nicotinamide adenine dinucleotide phosphate - reduced + O2 + 3alpha,7alpha,12alpha-Trihydroxy-5beta-cholestan-26-al -> H2O + Nicotinamide adenine dinucleotide phosphate + 3alpha,7alpha,12alpha-Trihydroxy-5beta-cholestanoate in the mitochondria. 5-beta-cholestane-3-alpha,7-alpha,12-alpha-triol 27-hydroxylase (EC 1.14.13.15), encoded by CYP27A1.
- H+ + Nicotinamide adenine dinucleotide phosphate - reduced + O2 + 3alpha,7alpha-Dihydroxy-5beta-cholestane -> H2O + Nicotinamide adenine dinucleotide phosphate + 3alpha,7alpha,26-Trihydroxy-5beta-cholestane in the mitochondria. 5-beta-cytochrome P450, family 27, subfamily A, polypeptide 1 (EC 1.14.13.15), encoded by CYP27A1.
- H+ + Nicotinamide adenine dinucleotide phosphate - reduced + O2 + 3alpha,7alpha,26-Trihydroxy-5beta-cholestane -> 2 H2O + Nicotinamide adenine dinucleotide phosphate + 3alpha,7alpha-Dihydroxy-5beta-cholestan-26-al in the mitochondria. 5-beta-cytochrome P450, family 27, subfamily A, polypeptide 1, encoded by CYP27A1.
- Nicotinamide adenine dinucleotide phosphate - reduced + O2 + 3alpha,7alpha-Dihydroxy-5beta-cholestan-26-al -> 3alpha,7alpha-Dihydroxy-5beta-cholestanate + H2O + Nicotinamide adenine dinucleotide phosphate in the mitochondria. Cytochrome P450 27 (EC 1.14.13.15), encoded by CYP27A1.
- Chsterol c + H+ + Nicotinamide adenine dinucleotide phosphate - reduced + O2 -> H2O + Nicotinamide adenine dinucleotide phosphate + 27-Hydroxycholesterol in the mitochondria. Cytochrome P450 27 (EC 1.14.13.15), encoded by CYP27A1.
- Chsterol c + H+ + Nicotinamide adenine dinucleotide phosphate - reduced + O2 -> H2O + Nicotinamide adenine dinucleotide phosphate + 24-Hydroxycholesterol in the endoplasmic reticulum. Cytochrome P450, family 46, subfamily A, polypeptide 1 (EC 1.14.13.98), encoded by CYP46A1.
- H+ + Nicotinamide adenine dinucleotide phosphate - reduced + O2 + 24-Hydroxycholesterol -> H2O + Nicotinamide adenine dinucleotide phosphate + 7-alpha,24(S)-Dihydroxycholesterol in the endoplasmic reticulum. Oxysterol 7-alpha-hydroxylase (EC 1.14.13.99), encoded by CYP39A1.
- Chsterol c + H+ + Nicotinamide adenine dinucleotide phosphate - reduced + O2 -> H2O + Nicotinamide adenine dinucleotide phosphate + 7 alpha-Hydroxycholesterol in the endoplasmic reticulum. Cytochrome P450, family 7, subfamily A, polypeptide 1 (EC 1.14.13.17), encoded by CYP7A1.
- Nicotinamide adenine dinucleotide + 7 alpha-Hydroxycholesterol -> H+ + Nicotinamide adenine dinucleotide - reduced + 7alpha-Hydroxycholest-4-en-3-one in the endoplasmic reticulum. Hydroxy-delta-5-steroid dehydrogenase, 3 beta- and steroid delta-isomerase 7 (EC 1.1.1.181), encoded by HSD3B7.
- H+ + Nicotinamide adenine dinucleotide phosphate - reduced + O2 + 7alpha-Hydroxycholest-4-en-3-one -> H2O + Nicotinamide adenine dinucleotide phosphate + 7alpha,12alpha-Dihydroxycholest-4-en-3-one in the endoplasmic reticulum. Sterol 12-alpha-hydroxylase (EC 1.14.13.95), encoded by CYP8B1.
- H+ + Nicotinamide adenine dinucleotide - reduced + O2 + 7alpha-Hydroxycholest-4-en-3-one -> H2O + Nicotinamide adenine dinucleotide + 7alpha,12alpha-Dihydroxycholest-4-en-3-one in the endoplasmic reticulum. Sterol 12-alpha-hydroxylase (nadh), encoded by CYP8B1.
- Nicotinamide adenine dinucleotide phosphate + 7 alpha-Hydroxycholesterol -> H+ + Nicotinamide adenine dinucleotide phosphate - reduced + 7alpha-Hydroxycholest-4-en-3-one in the endoplasmic reticulum. Hydroxy-delta-5-steroid dehydrogenase, 3 beta- and steroid delta-isomerase 7 (EC 1.1.1.181), encoded by HSD3B7.
- H+ + Nicotinamide adenine dinucleotide phosphate - reduced + O2 + 27-Hydroxycholesterol -> H2O + Nicotinamide adenine dinucleotide phosphate + 7-alpha,27-Dihydroxycholesterol in the endoplasmic reticulum. Oxysterol 7alpha-hydroxylase (EC 1.14.13.17), encoded by CYP7B1.
- ATP + Coenzyme A + 3alpha,7alpha-Dihydroxy-5beta-cholestanate -> AMP + 3alpha,7alpha-Dihydroxy-5beta-cholestanoyl-CoA + Diphosphate in the peroxisome/glyoxysome. Very-long-chain-fatty-acid-CoA ligase (EC 6.2.1.7), encoded by SLC27A2.
- 3alpha,7alpha-Dihydroxy-5beta-cholestanoyl-CoA + 0.5 O2 -> 3alpha,7alpha-Dihydroxy-5beta-cholest-24-enoyl-CoA + H2O in the peroxisome/glyoxysome. Alpha-methylacyl-CoA racemase (reductase), encoded by AMACR or AMACR.
- 3alpha,7alpha-Dihydroxy-5beta-cholest-24-enoyl-CoA + Flavin adenine dinucleotide reduced + 0.5 O2 -> Flavin adenine dinucleotide oxidized + 3alpha,7alpha,24-Trihydroxy-5beta-cholestanoyl-CoA in the peroxisome/glyoxysome. Acyl-Coenzyme A oxidase 2, branched chain, encoded by ACOX2.
- H+ + Nicotinamide adenine dinucleotide phosphate - reduced + O2 + 3alpha,7alpha,24-Trihydroxy-5beta-cholestanoyl-CoA -> 3alpha,7alpha,12alpha,26-Tetrahydroxy-5beta-cholestane + 2 H2O + Nicotinamide adenine dinucleotide phosphate in the peroxisome/glyoxysome. Hydroxysteroid (17-beta) dehydrogenase 4, encoded by HSD17B4.
- Coenzyme A + 3alpha,7alpha,12alpha,26-Tetrahydroxy-5beta-cholestane -> Chenodeoxyglycocholoyl-CoA + Propanoyl-CoA in the peroxisome/glyoxysome. Peroxisomal thiolase 2, encoded by SCP2.
- Chenodeoxyglycocholoyl-CoA + Glycine -> Coenzyme A + Chenodeoxyglycocholate in the peroxisome/glyoxysome. Bile acid Coenzyme A: amino acid N-acyltransferase (EC 2.3.1.65), encoded by BAAT.
- Coenzyme A + 3alpha,7alpha-Dihydroxy-5beta-cholestanoyl-CoA + O2 -> Chenodeoxycholoyl coenzyme a + H2O + Propanoyl-CoA in the peroxisome/glyoxysome. Peroxisomal thiolase 2, encoded by SCP2.
- Chenodeoxycholoyl coenzyme a + Glycine -> Coenzyme A + Glycochenodeoxycholate in the peroxisome/glyoxysome. Bile acid Coenzyme A: amino acid N-acyltransferase (EC 2.3.1.65), encoded by BAAT.
- Chenodeoxycholoyl coenzyme a + Taurine -> Coenzyme A + Taurochenodeoxycholate in the peroxisome/glyoxysome. Bile acid Coenzyme A: amino acid N-acyltransferase (EC 2.3.1.65), encoded by BAAT.
- ATP + Coenzyme A + 3alpha,7alpha-Dihydroxy-5beta-cholestanate -> AMP + 3alpha,7alpha-Dihydroxy-5beta-cholestanoyl-CoA + Diphosphate in the endoplasmic reticulum. Very-long-chain-fatty-acid-CoA ligase (EC 6.2.1.7), encoded by SLC27A2.
- 3alpha,7alpha-Dihydroxy-5beta-cholestanoyl-CoA + 0.5 O2 -> 3alpha,7alpha-Dihydroxy-5beta-cholest-24-enoyl-CoA + H2O in the endoplasmic reticulum. Alpha-methylacyl-CoA racemase (reductase), encoded by AMACR or AMACR.
- ATP + Coenzyme A + 3alpha,7alpha,12alpha-Trihydroxy-5beta-cholestanoate -> AMP + 3alpha,7alpha,12alpha-Trihydroxy-5beta-cholestanoyl-CoA + Diphosphate in the peroxisome/glyoxysome. Very-long-chain-fatty-acid-CoA ligase (EC 6.2.1.7), encoded by SLC27A2.
- 3alpha,7alpha,12alpha-Trihydroxy-5beta-cholestanoyl-CoA -> 3alpha,7alpha,12alpha-Trihydroxy-5beta-cholestanoyl-CoA(S) in the peroxisome/glyoxysome. Alpha-methylacyl-CoA racemase, encoded by AMACR or AMACR.
- 3alpha,7alpha,12alpha-Trihydroxy-5beta-cholestanoyl-CoA(S) + Flavin adenine dinucleotide reduced + O2 -> 3alpha,7alpha,12alpha-Trihydroxy-5beta-cholest-24-enoyl-CoA + Flavin adenine dinucleotide oxidized + 2 H2O in the peroxisome/glyoxysome. Acyl-Coenzyme A oxidase 2, branched chain, encoded by ACOX2.
- 3alpha,7alpha,12alpha-Trihydroxy-5beta-cholest-24-enoyl-CoA + H+ + Nicotinamide adenine dinucleotide phosphate - reduced + O2 -> 3alpha,7alpha,12alpha-Trihydroxy-5beta-24-oxocholestanoyl-CoA + H2O + Nicotinamide adenine dinucleotide phosphate in the peroxisome/glyoxysome. Hydroxysteroid (17-beta) dehydrogenase 4, encoded by HSD17B4.
- 3alpha,7alpha,12alpha-Trihydroxy-5beta-24-oxocholestanoyl-CoA + Coenzyme A -> Choloyl-CoA(4-) + Propanoyl-CoA in the peroxisome/glyoxysome. Peroxisomal thiolase 2 (EC 2.3.1.176), encoded by SCP2.
- Choloyl-CoA(4-) + Glycine -> Coenzyme A + Glycocholate in the peroxisome/glyoxysome. Bile acid Coenzyme A: amino acid N-acyltransferase (EC 2.3.1.65), encoded by BAAT.
- Choloyl-CoA(4-) + Taurine -> Coenzyme A + Taurocholic acid in the peroxisome/glyoxysome. Bile acid Coenzyme A: amino acid N-acyltransferase (EC 2.3.1.65), encoded by BAAT.
- ATP + Coenzyme A + 3alpha,7alpha,12alpha-Trihydroxy-5beta-cholestanoate -> AMP + 3alpha,7alpha,12alpha-Trihydroxy-5beta-cholestanoyl-CoA + Diphosphate in the endoplasmic reticulum. Very-long-chain-fatty-acid-CoA ligase (EC 6.2.1.7), encoded by SLC27A2.
- 3alpha,7alpha,12alpha-Trihydroxy-5beta-cholestanoyl-CoA -> 3alpha,7alpha,12alpha-Trihydroxy-5beta-cholestanoyl-CoA(S) in the endoplasmic reticulum. Alpha-methylacyl-CoA racemase, encoded by AMACR or AMACR.

Genes: ACOX2, AKR1C4, AKR1D1, AMACR, BAAT, CH25H, HSD17B4, HSD3B7, CYP27A1, CYP39A1, CYP46A1, CYP7A1, CYP7B1, CYP8B1, SCP2, SLC27A2